A mathematical model (Homo sapiens)

Compartments: default (size 1) GO:0005623

Species
- L: initial 113.22; UniProt Q0VHD7. Initial concentration of anti-CD95 = 113.22nM is equivalent to 1500ng/ml. The model as such reproduces the figure 5D (black plot: i.e. anti-CD95=1500ng/ml). To obtain the blue (anti-CD95=500ng/ml) and red (250ng/ml) plot of figure 5D, the model parameter [L] (initial concentration of anti-CD95 [L]) should be set as 37.74nM and 18.87nM respectively.
- L:RF: symbol L_RF; initial 0; UniProt Q13158 FADD; UniProt P25445 FAS; UniProt Q0VHD7
- L:RF:C8: symbol L_RF_C8; initial 0; UniProt Q0VHD7; UniProt Q14790 CASP8; UniProt P25445 FAS; UniProt Q13158 FADD
- L:RF:FL: symbol L_RF_FL; initial 0; UniProt Q0VHD7; UniProt O15519 CFLAR; UniProt Q13158 FADD; UniProt P25445 FAS
- L:RF:FS: symbol L_RF_FS; initial 0; UniProt Q0VHD7; UniProt O15519 CFLAR; UniProt Q13158 FADD; UniProt P25445 FAS
- p43/p41: symbol p43_p41; initial 0; UniProt Q14790 CASP8
- C3: initial 1.4434; UniProt P42574 CASP3
- C8: initial 64.4765; UniProt Q14790 CASP8
- C8*: symbol C8_star; initial 0; UniProt Q14790 CASP8
- C3*: symbol C3_star; initial 0; UniProt P42574 CASP3
- p43-FLIP: symbol p43_FLIP; initial 0; UniProt O15519 CFLAR
- NF-kB:IkB: symbol NF_kB_IkB; initial 4.73955; Reactome REACT_7272; UniProt P25963 NFKBIA; UniProt P19838 NFKB1
- NF-kB:IkB:P: symbol NF_kB_IkB_P; initial 0; Reactome REACT_7108; Reactome REACT_7645; UniProt P25963 NFKBIA; UniProt P19838 NFKB1
- p43-FLIP:IKK*: symbol p43_FLIP_IKK_star; initial 0
- NF-kB*: symbol NF_kB_star; initial 0; GO:0071159; UniProt P19838 NFKB1
- RF: initial 91.2659; UniProt Q13158 FADD; UniProt P25445 FAS
- FL: initial 7.39856; UniProt O15519 CFLAR
- FS: initial 5.08392; UniProt O15519 CFLAR
- IKK: initial 5.77283; UniProt Q9Y6K9 IKBKG; UniProt O14920 IKBKB; UniProt O15111 CHUK
- L:RF:C8:FS: symbol L_RF_C8_FS; initial 0; UniProt Q0VHD7; UniProt O15519 CFLAR; UniProt Q14790 CASP8; UniProt Q13158 FADD; UniProt P25445 FAS
- L:RF:FL:FL: symbol L_RF_FL_FL; initial 0; UniProt Q0VHD7; UniProt O15519 CFLAR; UniProt Q13158 FADD; UniProt P25445 FAS
- L:RF:FL:FS: symbol L_RF_FL_FS; initial 0; UniProt Q0VHD7; UniProt O15519 CFLAR; UniProt Q13158 FADD; UniProt P25445 FAS
- L:RF:FS:FS: symbol L_RF_FS_FS; initial 0; UniProt Q0VHD7; UniProt O15519 CFLAR; UniProt Q13158 FADD; UniProt P25445 FAS

Reactions
1. reaction_1 (protein complex formation): L + RF => L:RF
   rate = default * k1 * L * RF
   GO:0006461
2. reaction_2 (protein complex formation): L:RF + C8 => L:RF:C8
   rate = default * k2 * L_RF * C8
   GO:0006461
3. reaction_3 (protein complex formation): L:RF + FL => L:RF:FL
   rate = default * k3 * L_RF * FL
   GO:0006461
4. reaction_4 (protein complex formation): L:RF + FS => L:RF:FS
   rate = default * k4 * L_RF * FS
   GO:0006461
5. reaction_5: L:RF:C8 + C8 => p43/p41 + p43/p41
   rate = default * k5 * L_RF_C8 * C8
6. reaction_6: L:RF:C8 + FL => p43-FLIP
   rate = default * k6 * L_RF_C8 * FL
7. reaction_7 (protein complex formation): L:RF:C8 + FS => L:RF:C8:FS
   rate = default * k7 * L_RF_C8 * FS
   GO:0006461
8. reaction_8: L:RF:FL + C8 => p43-FLIP
   rate = default * k5 * L_RF_FL * C8
9. reaction_9 (protein complex formation): L:RF:FL + FL => L:RF:FL:FL
   rate = default * k6 * L_RF_FL * FL
   GO:0006461
10. reaction_10 (protein complex formation): L:RF:FL + FS => L:RF:FL:FS
   rate = default * k7 * L_RF_FL * FS
   GO:0006461
11. reaction_11 (protein complex formation): L:RF:FS + C8 => L:RF:C8:FS
   rate = default * k5 * L_RF_FS * C8
   GO:0006461
12. reaction_12 (protein complex formation): L:RF:FS + FL => L:RF:FL:FS
   rate = default * k6 * L_RF_FS * FL
   GO:0006461
13. reaction_13 (protein complex formation): L:RF:FS + FS => L:RF:FS:FS
   rate = default * k7 * L_RF_FS * FS
   GO:0006461
14. reaction_14: p43/p41 + p43/p41 => C8*
   rate = default * k8 * p43_p41 * p43_p41
15. reaction_15: C3 + C8* => C3* + C8*
   rate = default * k9 * C3 * C8_star
16. reaction_16: C8 + C3* => p43/p41 + C3*
   rate = default * k10 * C8 * C3_star
17. reaction_17: C8* => (nothing)
   rate = default * k11 * C8_star
   GO:0030163
18. reaction_18: C3* => (nothing)
   rate = default * k12 * C3_star
   GO:0030163
19. reaction_19 (protein complex formation): p43-FLIP + IKK => p43-FLIP:IKK*
   rate = default * k13 * p43_FLIP * IKK
   GO:0006461
20. reaction_20: NF-kB:IkB + p43-FLIP:IKK* => NF-kB:IkB:P + p43-FLIP:IKK*
   rate = default * k14 * NF_kB_IkB * p43_FLIP_IKK_star
   EC 2.7.11.10, GO:0008384, GO:0006468
21. reaction_21: NF-kB:IkB:P => NF-kB*
   rate = default * k15 * NF_kB_IkB_P
22. reaction_22: p43-FLIP:IKK* => (nothing)
   rate = default * k16 * p43_FLIP_IKK_star
   GO:0030163
23. reaction_23: NF-kB* => (nothing)
   rate = default * k17 * NF_kB_star
   GO:0030163

Parameters
k1 = 1; k2 = 0.000127725; k3 = 0.669332; k4 = 1e-05; k5 = 0.000594657; k6 = 1; k7 = 0.887506; k8 = 0.000804438; k9 = 0.00224976; k10 = 0.120526; k11 = 0.0289145; k12 = 0.150291
k13 = 0.000720426; k14 = 0.358822; k15 = 3.68416; k16 = 0.0222991; k17 = 0.0064182

This is Neumann2010_CD95Stimulation_NFkB_Apoptosis (BioModels BIOMD0000000243).

Organism: Homo sapiens
Publication: PMID 20212524
Annotated as: Reactome REACT_21281, Reactome REACT_1619, GO:0008624, GO:0051092

This is the reduced model (model 8) described in: Dynamics within the CD95 death-inducing signaling complex decide life and death of cells.
Leo Neumann, Carina Pforr, Joel Beaudouin, Alexander Golks, Peter H. Krammer, Inna N. Lavrik and Roland Eils (German Cancer Research Center (DKFZ), http://www.dkfz.de);Mol Sys Biol2010;6:352. doi:10.1038/msb.2010.6;
Abstract:
This study explores the dilemma in cellular signaling that triggering of CD95 (Fas/APO-1) in some situations results in cell death and in others leads to the activation of NF-κB. We established an integrated kinetic mathematical model for CD95-mediated apoptotic and NF-κB signaling. Systematic model reduction resulted in a surprisingly simple model well approximating experimentally observed dynamics. The model postulates a new link between c-FLIPL cleavage in the death-inducing signaling complex (DISC) and the NF-κB pathway. We validated experimentally that CD95 stimulation resulted in an interaction of p43-FLIP with the IKK complex followed by its activation. Furthermore, we showed that the apoptotic and NF-κB pathways diverge already at the DISC. Model and experimental analysis of DISC formation showed that a subtle balance of c-FLIPL and procaspase-8 determines life/death decisions in a nonlinear manner. We present an integrated model describing the complex dynamics of CD95-mediated apoptosis and NF-κB signaling.
The original was taken from the MSB article supplementary material site msb20106-s2.xml. All the species ids were changed since the model was not a valid SBML with its original ids - Lukas.
Notes added to the species [L] (the initial concentration of Anti-CD95), regarding changes to be made in the initial concentration of [L], to obtain figure 5D.